FHL5
Organism: Homo sapiens
Identifier: Q5TD97
Protein name: Four and a half LIM domains protein 5

Regulation collected from pathway and interaction resources:
- CREM (cAMP-responsive element modulator) regulates transcription of FHL5 [TRRUST; PMID 16687568]
- NFIC (Nuclear factor 1 C-type) induces transcription of FHL5 [TRRUST; PMID 16565071]
- Binding partners, no direction known: ATOSB [HuRI, IntAct; PMID 21516116, 31515488, 32296183]; BANP [HINT, HuRI; PMID 26871637]; COIL [HPRD, SPIKE; PMID 16713569]; CREB1 [HPRD, Lit-BM-17, SPIKE; PMID 11046156, 16713569]; DNAL4 [HPRD, HuRI, IntAct, SPIKE; PMID 16189514, 21516116, 31515488, 32296183, 16713569]; FHL2 [HPRD, SPIKE; PMID 11046156, 16713569]; KIF17 [HPRD, SPIKE, Wang; PMID 12493914, 16713569]; SCNM1 [HINT, HuRI, IntAct; PMID 33961781, 32296183]; ZNF131 [HINT, HuRI, IntAct; PMID 33961781, 32296183]

Intercellular roles and location: intracellular